MNXR168981: reaction in the MetaNetX namespace

Reaction: [DsrC protein]-disulfide + sulfite = [DsrC protein]-S-sulfo-L-cysteine/L-cysteine
Not balanced or not checked.
Compounds:
- [DsrC protein]-disulfide (MNXM1090352; rheaG:11722)
- sulfite (MNXM726339; chebi:17359), O3S, charge -2, SMILES O=S([O-])[O-]
- [DsrC protein]-S-sulfo-L-cysteine/L-cysteine (MNXM1090355; rheaG:11725)

The same reaction in each source database:
- Rhea 47028: [DsrC protein]-S-sulfo-L-cysteine/L-cysteine = [DsrC protein]-disulfide + sulfite + H(+)
